DSIF transcription elongation complex
Organism: Drosophila melanogaster
Complex Portal accession: CPX-2429
Also called: DRB sensitivity-inducing factor complex

An essential RNA polymerase II elongation factor which functions in the control of RNAP II processivity. Mediates both activation and inhibition of transcription elongation, and plays a role in pre-mRNA processing. Required for promoter-proximal pausing when elongating Pol II pauses near the promoter, about 20-60 base pairs downstream of the transcription start site, a key event in post-initiation regulation of transcription. spt5 docks DSIF to Pol II near the RNA exit channel where it facilitates capping of the nascent RNA. The negative elongation factor (NELF) complex then recognizes the Pol II-spt5 interface and associates with the elongation complex as it transcribes through the promoter-proximal region. Phosphorylation of spt5 by P-TEFb appears to trigger dissociation of NELF from Pol II, enabling Pol II reactivation and resumption of elongation.

Properties: DSIF binds over the active site cleft of the Pol II elongation complex to encircle nucleic acids bound in the cleft.

Gene Ontology: translation elongation factor activity (GO:0003746); transcription elongation by RNA polymerase II (GO:0006368); DSIF complex (GO:0032044); DNA binding (GO:0003677); nucleus (GO:0005634)

Components:
1. spt4 (Transcription elongation factor SPT4, UniProt Q9TVQ5)
2. Spt5 (Transcription elongation factor SPT5, UniProt Q9V460)

Evidence: physical interaction evidence used in manual assertion (ECO:0000353); intact:EBI-15857862
References: PMID 20534440, PMID 15741180